Regulog: NrtR - Moraxellaceae
Species: Moraxellaceae
Database: RegPrecise 3
Biological process: NAD biosynthesis
Effector: Adenosine diphosphate ribose
Regulator family: NrtR
Regulator type: Transcription factor
Regulation mode: repressor
Genomes: Acinetobacter sp. ADP1 (3 genes); Acinetobacter baumannii AB0057 (3 genes)
Most common sites: AAATTGTCTTTATGCCACTAT, TTAATGGCTTTATGCCACTAT, ATAGTGGCTTTGTGCCACTAT

Regulated gene orthologs, most conserved first:
- prs (Ribose-phosphate pyrophosphokinase (EC 2.7.6.1)): 2 of 2 genomes (ACIAD0964, AB57_2115)
- nadV (Nicotinamide phosphoribosyltransferase (EC 2.4.2.12)): 2 of 2 genomes (ACIAD0963, AB57_2114)
- nrtR (Nudix-related transcriptional regulator NrtR): 2 of 2 genomes (ACIAD0962, AB57_2113)
